MNXR114858: 7alpha,12alpha-dihydroxy-3-oxochol-4-enoyl-CoA hydro-lyase (12alpha-hydroxy-3-oxochola-4,6-dienoyl-CoA-forming)

Reaction: 12alpha-hydroxy-3-oxochola-4,6-dien-24-oyl-CoA (MNXM10103) + H2O (WATER) = 7alpha,12alpha-dihydroxy-3-oxochol-4-en-24-oyl-CoA (MNXM8125)
Mass and charge balanced.
EC numbers: 4.2.1.106 (bile-acid 7alpha-dehydratase)

The same reaction in each source database:
- KEGG R11565 (7alpha,12alpha-dihydroxy-3-oxochol-4-enoyl-CoA hydro-lyase (12alpha-hydroxy-3-oxochola-4,6-dienoyl-CoA-forming)): 7alpha,12alpha-Dihydroxy-3-oxochol-4-en-24-oyl-CoA <=> 12alpha-Hydroxy-3-oxochola-4,6-dien-24-oyl-CoA + H2O
- MetaCyc BA7DEHYDRA-RXN: 7alpha,12alpha-dihydroxy-3-oxochol-4-en-24-oyl-CoA => 12alpha-hydroxy-3-oxochol-4,6-dien-24-oyl-CoA + H2O
- Rhea 10436: 7alpha,12alpha-dihydroxy-3-oxochol-4-en-24-oyl-CoA = 12alpha-hydroxy-3-oxochola-4,6-dien-24-oyl-CoA + H2O
- ModelSEED rxn19214 (BA7DEHYDRA-RXN.c): 3-oxo-delta4-cholyl-CoA = H2O + 3-oxo-delta4,6-cholyl-CoA
